1-Acyl-sn-glycerols (cpd36456) in ModelSEED biochemistry

formula C4H7O4R, charge 0; SMILES *C(=O)OC[C@@H](O)CO

Synonyms: a 1-acyl-sn-glycerol

MetaCyc 1-Acyl-sn-glycerols; ChEBI 64683

Formed in:
- 1,2-Diacyl-sn-glycerol + Sterols <=> Steryl-Esters + 1-Acyl-sn-glycerols (rxn42604, EC 2.3.1.73)
- H2O + ACYL-SN-GLYCEROL-3P <=> Phosphate + 1-Acyl-sn-glycerols (rxn44668)
- H2O + 1,2-Diacyl-sn-glycerol <=> Fatty-Acids + 1-Acyl-sn-glycerols (rxn47001)
- Sterols + a 1,2-diacyl-sn-glycerol <=> Steryl-Esters + 1-Acyl-sn-glycerols (rxn48824)
- H2O + 1-Acyl-sn-glycerol 3-phosphate <=> Phosphate + 1-Acyl-sn-glycerols (rxn50145)
- H2O + a 1,2-diacyl-sn-glycerol <=> Carboxylic acid + 1-Acyl-sn-glycerols (rxn50415)
- H2O + 1,3-diacyl-sn-glycerol <=> Carboxylic acid + 1-Acyl-sn-glycerols (rxn50822)
- H2O + a 1-acyl-sn-glycero-3-phosphocholine <=> H+ + Phosphocholine + 1-Acyl-sn-glycerols (rxn51970)
Consumed in:
- 1-Acyl-sn-glycerols + a 1,2-diacyl-sn-glycero-3-phosphocholine <=> a 1,2-diacyl-sn-glycerol + a 1-acyl-sn-glycero-3-phosphocholine (rxn50105)
- 1-Acyl-sn-glycerols + a 1,2-diacyl-sn-glycero-3-phosphoethanolamine <=> a 1,2-diacyl-sn-glycerol + a 1-acyl-sn-glycero-3-phosphoethanolamine (rxn50106)
- H2O + 1-Acyl-sn-glycerols <=> Carboxylic acid + Glycerol (rxn50108)
- ATP + 1-Acyl-sn-glycerols <=> ADP + H+ + 1-Acyl-sn-glycerol 3-phosphate (rxn50233)
- 1-Acyl-sn-glycerols + an acyl-CoA <=> CoA + a 1,2-diacyl-sn-glycerol (rxn50817)
- 2 1-Acyl-sn-glycerols <=> Glycerol + a 1,2-diacyl-sn-glycerol (rxn51076)
- 1-Acyl-sn-glycerols + a 1,2-diacyl-sn-glycerol <=> Glycerol + a triacyl-sn-glycerol (rxn51077)
- 1-Acyl-sn-glycerols + 1,3-diacyl-sn-glycerol <=> Glycerol + a triacyl-sn-glycerol (rxn51078)
- 1-Acyl-sn-glycerols + a 1,2-diacyl-sn-glycero-3-phosphocholine <=> a 1-acyl-sn-glycero-3-phosphocholine + 1,3-diacyl-sn-glycerol (rxn51079)
- 1-Acyl-sn-glycerols + a 1,2-diacyl-sn-glycero-3-phosphocholine <=> 1,3-diacyl-sn-glycerol + a monoacyl-sn-glycero-3-phosphocholine (rxn51923)
- H2O + 1-Acyl-sn-glycerols <=> Glycerol + Fatty-Acids (rxn60612)